TRIM39-RPP21 (Homo sapiens): relations recorded in Comparative Toxicogenomics Database

TRIM39-RPP21 is affected by 2,2',4,4'-Tetrabromodiphenyl ether [PMID 31326446]; 3,3',5,5'-tetrabromobisphenol A [PMID 31326446]; doxorubicin [PMID 29803840]; hexadecanoic acid [PMID 32347412]; picene [PMID 32251684].